Relations of Homo sapiens KDM2A in PhosphoSitePlus, through Pathway Commons

KDM2A has its phosphorylation controlled by ATM [PMID 17525332, 25823024, 27251275]; CDK2 [PMID 18220336, 18669648, 18847512, 19276368, 19651622, 19690332 and 17 more].